Organism: Mus musculus

Receptors in cell-cell communication lists:
- Ager (Advanced glycation end product-specific receptor): listed by Yuzwa 2016
- Egfr (Epidermal growth factor receptor): listed by Yuzwa 2016
- Eps15l1 (Epidermal growth factor receptor substrate 15-like 1): listed by Yuzwa 2016
- Irs1 (Insulin receptor substrate 1): listed by Yuzwa 2016

Ligand: Hdgfl3
Protein name: Hepatoma-derived growth factor-related protein 3